MNXR160442: Omega-3 desaturase (20:5(5Z,8Z,11Z,14Z,17Z)/20:5(5Z,8Z,11Z,14Z,17Z))(PC sn-2)

Reaction: Phosphatidylcholine(20:5(5Z,8Z,11Z,14Z,17Z)/20:5(5Z,8Z,11Z,14Z,17Z)) (MNXM1093792) + 2 Ferrocytochrome b5 (MNXM726614) + 2 NAD(+) (MNXM8) + 2 H2O (WATER) = Phosphatidylcholine(20:5(5Z,8Z,11Z,14Z,17Z)/20:4(5Z,8Z,11Z,14Z)) (MNXM1093805) + 2 NADH (MNXM10) + 2 Ferricytochrome b5 (MNXM726596) + O2 (MNXM735438)
Not balanced or not checked.
Compounds:
- Phosphatidylcholine(20:5(5Z,8Z,11Z,14Z,17Z)/20:5(5Z,8Z,11Z,14Z,17Z)) (MNXM1093792; biggM:pc205n3)
- Ferrocytochrome b5 (MNXM726614; biggM:focytb5)
- NAD(+) (MNXM8; chebi:57540), C21H26N7O14P2, charge -1, SMILES NC(=O)C1=CC=C[N+]([C@@H]2O[C@H](COP(=O)([O-])OP(=O)([O-])OC[C@H]3O[C@@H](N4C=NC5=C4N=CN=C5N)[C@H](O)[C@@H]3O)[C@@H](O)[C@H]2O)=C1
- H2O (WATER; mnx:WATER), H2O, charge 0, SMILES [H]O[H]
- Phosphatidylcholine(20:5(5Z,8Z,11Z,14Z,17Z)/20:4(5Z,8Z,11Z,14Z)) (MNXM1093805; biggM:pc205n3204n6)
- NADH (MNXM10; chebi:57945), C21H27N7O14P2, charge -2, SMILES NC(=O)C1=CN([C@@H]2O[C@H](COP(=O)([O-])OP(=O)([O-])OC[C@H]3O[C@@H](N4C=NC5=C4N=CN=C5N)[C@H](O)[C@@H]3O)[C@@H](O)[C@H]2O)C=CC1
- Ferricytochrome b5 (MNXM726596; biggM:ficytb5)
- O2 (MNXM735438; chebi:15379), O2, charge 0, SMILES O=O

The same reaction in each source database:
- BiGG PCW3DS_EPA_EPA_sn2_c (Omega-3 desaturase (20:5(5Z,8Z,11Z,14Z,17Z)/20:5(5Z,8Z,11Z,14Z,17Z))(PC sn-2)): 2 H2O H2O + 2 Nicotinamide adenine dinucleotide + 2 Ferrocytochrome b5 + Phosphatidylcholine(20:5(5Z,8Z,11Z,14Z,17Z)/20:5(5Z,8Z,11Z,14Z,17Z)) = 2 Nicotinamide adenine dinucleotide - reduced + O2 O2 + 2 Ferricytochrome b5 + Phosphatidylcholine(20:5(5Z,8Z,11Z,14Z,17Z)/20:4(5Z,8Z,11Z,14Z))
